Type: chemical
Organism: Homo sapiens

Targets:
[this chemical] down-regulates PRKCA by chemical inhibition. Other
[this chemical] down-regulates PRKCB by chemical inhibition. Other
[this chemical] down-regulates PRKCD by chemical inhibition. Other
[this chemical] down-regulates PRKCE by chemical inhibition. Other
[this chemical] down-regulates PRKCG by chemical inhibition. Other

Regulator: bisindolylmaleimide i
Identifier: CID:2396